Reaction: D-alanine + an Und-PP-[beta-D-GlcNAc-(1->4)]-N-acetylmuramyl-(tetrapeptide) = a lipid II + H2O
Not balanced or not checked.
Compounds:
- D-alanine (MNXM1105731; chebi:57416), C3H7NO2, charge 0, SMILES C[C@@H]([NH3+])C(=O)[O-]
- an Und-PP-[beta-D-GlcNAc-(1->4)]-N-acetylmuramyl-(tetrapeptide) (MNXM19813; metacycM:NAcMur-4Peptide-NAcGlc-Undecaprenols), C91H147N7O25P2*, charge -3, SMILES [*]C([NH3+])CCC[C@H](NC(=O)CC[C@@H](NC(=O)[C@H](C)NC(=O)[C@@H](C)O[C@@H]1[C@@H](NC(C)=O)[C@@H](OP(=O)([O-])OP(=O)([O-])OC/C=C(/C)CC/C=C(/C)CC/C=C(/C)CC/C=C(/C)CC/C=C(/C)CC/C=C(/C)CC/C=C(/C)CC/C=C(/C)CC/C=C(\C)CC/C=C(\C)CCC=C(C)C)O[C@H](CO)[C@H]1O[C@@H]1O[C@H](CO)[C@@H](O)[C@H](O)[C@H]1NC(C)=O)C(=O)[O-])C(=O)N[C@H](C)C(=O)[O-]
- a lipid II (MNXM163519; metacycM:NAcMur-Peptide-NAcGlc-Undecaprenols), C94H152N8O26P2*, charge -3, SMILES [*]C([NH3+])CCC[C@H](NC(=O)CC[C@@H](NC(=O)[C@H](C)NC(=O)[C@@H](C)O[C@@H]1[C@@H](NC(C)=O)[C@@H](OP(=O)([O-])OP(=O)([O-])OC/C=C(/C)CC/C=C(/C)CC/C=C(/C)CC/C=C(/C)CC/C=C(/C)CC/C=C(/C)CC/C=C(/C)CC/C=C(/C)CC/C=C(\C)CC/C=C(\C)CCC=C(C)C)O[C@H](CO)[C@H]1O[C@@H]1O[C@H](CO)[C@@H](O)[C@H](O)[C@H]1NC(C)=O)C(=O)[O-])C(=O)N[C@H](C)C(=O)N[C@H](C)C(=O)[O-]
- H2O (WATER; mnx:WATER), H2O, charge 0, SMILES [H]O[H]

The same reaction in each source database:
- MetaCyc: a lipid II + H2O => an Und-PP-[beta-D-GlcNAc-(1->4)]-N-acetylmuramyl-(tetrapeptide) + D-alanine
- ModelSEED: H2O + NAcMur-Peptide-NAcGlc-Undecaprenols = D-Alanine + NAcMur-4Peptide-NAcGlc-Undecaprenols

Names: DD-carboxypeptidase; 3.4.16.4-RXN.c; D-alanine carboxypeptidase; D-alanyl carboxypeptidase; D-alanyl-D-alanine-carboxypeptidase; D-alanyl-D-alanine-cleaving peptidase; D-alanyl-D-alanine-cleaving-peptidase; DD-peptidase; DD-transpeptidase; serine-type D-Ala-D-Ala carboxypeptidase; 3.4.16.4-RXN.p
EC numbers: 3.4.16.4 (serine-type D-Ala-D-Ala carboxypeptidase)
Source identifiers: MetaCyc 3.4.16.4-RXN, ModelSEED rxn18060, ModelSEED rxn18061
MetaNetX MNXR115453
